MNXR178124: CHEBTARD-RXN.c

Reaction: TAR-GLN + H2O = TAR-GLU + NH4(+)
Not balanced or not checked.
EC numbers: 3.5.1.-

The same reaction in each source database:
- ModelSEED rxn27756 (CHEBTARD-RXN.c): H2O + TAR-GLN = NH3 + TAR-GLU
